Organism: Homo sapiens

Regulation collected from pathway and interaction resources:
1. HIF1A (Hypoxia-inducible factor 1-alpha) regulates transcription of [this gene product] [HTRIdb; PMID 19828020]

Intercellular roles and location: intracellular

Target: TPGS1
Identifier: Q6ZTW0
Protein name: Tubulin polyglutamylase complex subunit 1